Reaction: NADH + an aromatic aldehyde = Aryl-Alcohol + NAD(+)
Not balanced or not checked.

The same reaction in each source database:
- ModelSEED: NAD + Aryl-Alcohol = NADH + H+ + Aryl-Aldehyde

Names: aryl-alcohol dehydrogenase; ARYL-ALCOHOL-DEHYDROGENASE-RXN.c; aryl-alcohol:NAD+ oxidoreductase; benzyl alcohol dehydrogenase; coniferyl alcohol dehydrogenase; p-hydroxybenzyl alcohol dehydrogenase
EC numbers: 1.1.1.90 (aryl-alcohol dehydrogenase)
Source identifiers: ModelSEED rxn19186
MetaNetX MNXR175316
